Organism: Homo sapiens (Human)

Sub-pathway: alpha-D-mannose 1-phosphate from D-fructose 6-phosphate
Step 1 of 2: Mannose-6-phosphate isomerase, gene MPI, UniProt P34949, EC 5.3.1.8
  D-mannose 6-phosphate = D-fructose 6-phosphate [RHEA:12356] PMID:8307007, PMID:9525984, PMID:9585601
  Cofactors: Zn(2+)
  Location: Cytoplasm
  Function: Isomerase that catalyzes the interconversion of fructose-6-P and mannose-6-P and has a critical role in the supply of D-mannose derivatives required for many eukaryotic glycosylation reactions.
Step 2 of 2: Phosphomannomutase 1, gene PMM1, UniProt Q92871, EC 5.4.2.8
  alpha-D-mannose 1-phosphate = D-mannose 6-phosphate [RHEA:11140] PMID:16540464
  Cofactors: Mg(2+)
  Regulation: IMP, a metabolite whose concentration is elevated in anoxia, inhibits phosphomannomutase and phosphoglucomutase activities and strongly enhances glucose-1,6-bisphosphatase activity.
  Location: Cytoplasm
Step 2 of 2: Phosphomannomutase 2, gene PMM2, UniProt O15305, EC 5.4.2.8
  alpha-D-mannose 1-phosphate = D-mannose 6-phosphate [RHEA:11140] PMID:16540464
  Location: Cytoplasm

Sub-pathway: GDP-alpha-D-mannose from alpha-D-mannose 1-phosphate (GTP route)
Step 1 of 1: Mannose-1-phosphate guanylyltransferase catalytic subunit beta, gene GMPPB, UniProt Q9Y5P6, EC 2.7.7.13
  alpha-D-mannose 1-phosphate + GTP + H(+) <=> GDP-alpha-D-mannose + diphosphate [RHEA:15229] PMID:33986552
  Cofactors: Mg(2+)
  Regulation: Enzyme activity is reduced by incorporation into the GMPPA-GMPPB mannose-1-phosphate guanylyltransferase complex (PubMed:33986552). Allosterically inhibited, when part of the GMPPA-GMPPB complex, by GDP-alpha-D-mannose binding to GMPPA (PubMed:33986552).
  Location: Cytoplasm
  Evidence for the pathway: experimental (PMID:33986552)

Pathway: GDP-alpha-D-mannose biosynthesis (nucleotide-sugar biosynthesis) in Homo sapiens (Human).
